Regulator: IRF2
Type: protein
Organism: Homo sapiens
Identifier: P14316
Protein name: Interferon regulatory factor 2

Targets:
- IRF2 increases the expression of CIITA by transcriptional regulation. PMID 11464288
- IRF2 increases the expression of TAP1 by transcriptional regulation (indirect). PMID 15778351
- IRF2 represses the expression of DST by transcriptional regulation (indirect). PMID 15560761